Model illustrating potential effects of cold stress on membrane lipid pathway in peanut
Research Progress in Membrane Lipid Metabolism and Molecular Mechanism in Peanut Cold Tolerance. He Zhang, et al. Front Plant Sci. 2019;10:838. PMC6610330, F4

Model illustrating potential effects of cold stress on membrane lipid pathway in peanut. Under cold stress, there is an increase in the content of PA, PI, DAG, and DGDG (the red words), but a decrease in the content of PC, PE, PG, MGDG, and SQDG (the blue words). The main pathways to rapid cold-induced PA formation include the activity of GPAT is up regulated in the de novo biosynthesis of phospholipids (1), enhanced hydrolysis of PC by PLD resulted from the increase of PLD activity (2), the phosphorylation of PLC-generated DAG from PPI leads to DAG accumulation, which might cause an increased content of PA as a result from phosphorylation of DAG by DGK (3), or the inhibition of PAH/PAP activity by DAG (4). The activity of PECT is proposed to be down regulated by cold stress, and this would lead to reduced PE formation (5). As a second messenger, PA can inhibit the activity of PEAMT, thereby blocking the synthesis pathway of PC (6). During cold stress, the requirement for eukaryotic galactolipid biosynthesis is reduced and the activity of DGAT is upregulated, excess PC is converted to DAG and subsequently acylated to 18:1-, 18:2-, and 18:3-rich molecular species of TAG, which are contained in cytoplasmic oil bodies (o.b.). Simultaneously, turnover of MGDG in the chloroplast results in accumulation of low amounts of 16:3-containing, chloroplastic TAG (7). The red and blue boxes, respectively, represent the up-regulation and inhibition of the enzyme activities, the enzyme activities in orange boxes have no significant change or are not very clear yet before and after cold stress. AAPT, aminoalcohol phosphotransferase; CDP-ETA, cytidine diphosphate-ethanolamine; CDP-DAG, cytidine diphosphate-diacylglycerol; CDS, CDP-DAG synthase; Cho, choline; CK, choline kinase; CPT, phosphocholone cytidylyl transferase; EK, ethanolamine kinase; EPT, CDP-ethanolamine phosphotransferase; LPA, lysophosphatidic acid; LPAAT, lysophosphatidic acid acyltransferase; PAH, phosphatidate phosphohydrolase; PAP, phosphatidic acid phosphatase; PCho, phosphocholine; PEAMT, phosphoethanolaminemethyltranferase; PECT, phosphoethanolamine cytidylyl transferase; PETA, phosphoethanolamine; PGP, phosphatidic glycerol phosphatase; PIP2, phosphatidylinositol-4,5-bisphosphate; PIS, phosphatidylinositol synthase; SQD, sulfoquinovosyl diacylglycerol synthase; SQDG, sulfoquinovosyl diacylglycerol.

Possible Homo sapiens genes, matched automatically to the figure's text: PGP, PAH, LPA, PC
